Data on one enzyme class from the literature (BRENDA) (part 2 of 3)
Source tissue in Homo sapiens: skin (isozyme p85 in Langerhans cells, dermal macrophages, and in low amounts in sebaceous glands, hair follicles, and sweat gland, isozyme PI3K-C2beta and isozyme PI3K-C2alpha in dermal macrophages, low amount of isozyme PI3K-C2alpha in sweat gland) [El Sheikh 2003]; small intestine (moderate expression of PI3K-C2alpha and weak expression of PI3K-C2beta) [El Sheikh 2003]; small intestine (isozyme PI3K-C2alpha, high amount of isozyme p85, and low amount of isozyme PI3K-C2beta in enterocytes, isozyme p85 in Paneth cells) [El Sheikh 2003]; smooth muscle (bronchial and cervical, moderate expression of PI3K-C2alpha) [El Sheikh 2003]; smooth muscle (isozyme PI3K-C2alpha) [El Sheikh 2003]; spermatogonium (strong expression of PI3K-C2beta) [El Sheikh 2003]; spleen (strong expression of PI3K-C2alpha in red pulp splenic sinusoids, weak expression of PI3K-C2alpha and moderate expression of PI3K-C2beta in red pulp mononuclear cells, no expression in white pulp) [El Sheikh 2003]; spleen (isozyme p85, isozyme PI3K-C2beta and isozyme PI3K-C2alpha in red pulp) [El Sheikh 2003]; stomach (isozyme PI3K-C2beta and isozyme PI3K-C2alpha, and high amount of isozyme p85 in peptic cells) [El Sheikh 2003]; testis (high content of isozyme p85 and isozyme PI3K-C2beta in spermatogenic cells, high content of isozyme PI3K-C2alpha in Leydig cells, isozyme p85 and PI3K-C2beta in Leydig cells) [El Sheikh 2003]; urinary bladder (moderate expression of PI3K-C2alpha and weak expression of PI3K-C2beta) [El Sheikh 2003]; urinary bladder (isozyme PI3K-C2alpha in muscularis and transitional epithelium, isozyme p85 and isozyme PI3K-C2beta in transitional epithelium) [El Sheikh 2003]; uterine cervix (isozyme PI3K-C2alpha in cervical smooth muscle, no isozyme PI3K-C2beta and isozyme p85) [El Sheikh 2003]; uterus (isozyme p85 in proliferative endometrium and in low amounts in secretory endometrium, isozyme PI3K-C2alpha in myometrium, no isozyme PI3K-C2beta) [El Sheikh 2003]; small cell lung cancer cell (different cell lines overexpress different isozymes, e.g. cell lines H-69, HC-33, H-510, H-1045, and H-209) [Arcaro 2002]; MCF-7 cell [Falasca 2007, Chikh 2016]; U-937 cell [Falasca 2007]; breast (PI3KC2gamma) [Traer 2006]; liver (PI3KC2gamma) [Traer 2006]; widely expressed, but not ubiquitous [Traer 2006]; prostate (PI3KC2gamma) [Traer 2006]; thymus (high activity of PI3KC2beta) [Traer 2006]; A-431 cell [Katso 2006]; neuroblastoma cell (PI3K class IIbeta (PI3KC2beta) and its regulator intersectin 1 (ITSN1) are highly expressed in primary neuroblastoma tumors and cell lines) [Russo 2015]
Source tissue in Homo sapiens: umbilical vein endothelial cell [Aki 2015]; BRE-80 cell [Chikh 2016]; breast (non-neoplastic breast tissues) [Chikh 2016]; breast cancer cell (isozyme PI3K-C2beta is overexpressed in human breast cancer cell lines) [Chikh 2016]; HBL-100 cell [Chikh 2016]; lymph node (PI3K-C2beta is highly expressed in lymph-nodes metastases compared to matching primary tumors) [Chikh 2016]; MCF-10A cell [Chikh 2016]; MDA-MB-231 cell [Chikh 2016]; T-47D cell [Chikh 2016]; prostate cancer cell [Mavrommati 2016]; prostate cancer cell line [Mavrommati 2016]; colon [Falasca 2017]; esophageal squamous cell carcinoma cell (high expression level of PI3KC2beta) [Falasca 2017]; PI3KC2alpha is broadly expressed in human cells [Falasca 2017]; neuroblastoma cell [Falasca 2017]; pancreas [Falasca 2017]; pancreas (low enzyme expression) [Falasca 2017]; pancreatic cancer cell [Falasca 2017]; squamous epithelium [Falasca 2017]; umbilical vein endothelial cell (HUVEC) [Aung 2019]
Post-translational modification in Homo sapiens: phosphoprotein (the phosphorylated enzyme is inactive) [Shepherd 2005]; phosphoprotein (the enzyme is regulated by phosphorylation, involving different kinases and polypeptide growth factors, overview) [Arcaro 2002]
Variants in Homo sapiens: generation of PI3KC2beta-silenced neuroblastoma cell lines [Russo 2015]; knockdown of PI3K-C2alpha by specific siRNA in human umbilical vein endothelial cells [Aki 2015]; enzyme downregulation by specific shRNA in MCF-7, T-47D, and MDA-MB-231 cancer cells [Chikh 2016]; siRNA-mediated knockdown of PI3K protein expression in human umbilical vein endothelial cells [Aung 2019]; siRNA-mediated knockdown of PI3K protein expression in human umbilical vein endothelial cells. mCherry-C2beta overexpression stimulates pinocytosis through the mechanisms involving GFP-ITSN1-mediated recruitment of mCherry-C2beta [Aung 2019]
Subunits in Homo sapiens: x * 182000, calculation from nucleotide sequence [Arcaro 1998]; x * 190000, calculation from nucleotide sequence [Domin 1997]; x * 110000, catalytic subunit, + x * 85000, catalytically inactive adaptor subunit [Shepherd 2005]; domain structure of the adaptor subunit containing a SH3 domain and 2 SH2 domains, three different isozymes of the catalytically subunits P110alpha, P110beta, and P110gamma determine the 3 isozymes alpha, beta, gamma of the enzyme, all P110 subunits can interact with the p85 adaptor subunit [Shepherd 2005]; class II PI3 kinase architecture, overview. PI3KC2alpha has a distinctive N-terminal region containing a clathrin-binding domain, but it lacks proline-rich sequence repeats found in PI3KC2beta [Falasca 2017]; class II PI3 kinase architecture, overview. PI3KC2beta lacks a distinctive N-terminal region containing a clathrin-binding domain that is found in PI3KC2alpha [Falasca 2017]; class II PI3 kinase architecture, overview. PI3KC2gamma lacks a distinctive N-terminal region containing a clathrin-binding domain that is found in PI3KC2alpha [Falasca 2017]
Molecular weight in Homo sapiens: 182000 Da (x * 182000, calculation from nucleotide sequence) [Arcaro 1998]; 190000 Da (x * 190000, calculation from nucleotide sequence) [Domin 1997]; 85000 Da (x * 110000, catalytic subunit, + x * 85000, catalytically inactive adaptor subunit) [Shepherd 2005]; 110000 Da (x * 110000, catalytic subunit, + x * 85000, catalytically inactive adaptor subunit) [Shepherd 2005]; 190000 Da [Falasca 2017]
Cloning in Homo sapiens: Glu-tagged PI 3-kinase C2beta protein is expressed in both HEK293 cells and Sf9 cells [Arcaro 1998]; the region of human PI3K-C2alpha cDNA corresponding to residues 2-144 is cloned into the SmaI-ECoRI sites of pGEX-2T, the fusion protein is expressed in Escherichia coli BL21, transfection to COS cells [Gaidarov 2001]; suppression of expression of recombinant alpha-isoform of class II PI3K and endogenous enzyme in transfected CHO-R1 cells by expression of antisense constructs or DNA fragmentation leads to apoptotic cells death, overview [Kang 2005]; expression of class IA and class II isozymes in HEK293 cells alter the regulation of protein kinases in response to growth factors as part of signalling cascades, overview [Arcaro 2002]; gene PIK3C2B, quantitative expression analysis [Chikh 2016]; gene PIK3C2G [Falasca 2017]
Application in Homo sapiens: diagnostics (PI3KC2gamma is a potential novel biomarker, whose expression levels may predict CRC recurrence and patient survival) [Falasca 2017]; drug development (PI3KC2alpha may be a suitable drug target for the prevention and treatment of thrombosis and cardiovascular disease) [Falasca 2017]
Natural substrates and products in Mus musculus: TNFalpha and leptin stimulate the alpha-isoform of class II phosphoinositide 3-kinase [Ktori 2003]; the enzyme is regulated by intracellular signalling mechanisms [Ktori 2003]; ATP + phosphoinositides -> ADP + ? (enzyme plays a role in cellular signalling pathways, e.g. the insulin signalling pathways acting via class Ia and PI3K-C2alpha isozymes synthesizing 1-phosphatidyl-1D-myo-inositol 3,4,5-trisphosphate and affecting the glucose metabolism, the enzyme antagonizes with phosphatases both regulating the signalling pathways together, the enzyme is also involved in insulin resistance in peripheral tissues, overview) [Shepherd 2005]; enzyme regulation, overview [Shepherd 2005]; ATP + 1-phosphatidyl-1D-myo-inositol 4-phosphate -> ADP + 1-phosphatidyl-1D-myo-inositol 3,4-bisphosphate [Mountford 2015, Falasca 2017]
Substrates and products in Mus musculus: ATP + 1-phosphatidyl-1D-myo-inositol -> ADP + 1-phosphatidyl-1D-myo-inositol 3-phosphate (preferred substrate of enzyme form PI3K-C2beta) [Ktori 2003]; ATP + phosphoinositides -> ADP + ? (phosphorylation of the D-3 position on the inositol ring) [Shepherd 2005]; ATP and substrate binding of PI3K isozymes, overview [Falasca 2017]
Cofactors in Mus musculus: ATP [Shepherd 2005, Mountford 2015, Falasca 2017]
Metals and ions in Mus musculus: Mg2+ [Shepherd 2005]; Mg2+ (required) [Mountford 2015, Falasca 2017]
Activators (+) in Mus musculus: Insulin [Ktori 2003]; leptin (4fold activation of class II isoform PI3K-C2beta by activation of the ERK pathway, no recruitment of tyrosine phosphorylated proteins to the isozyme, blockade of activation by MEK-inhibitor PD98059) [Ktori 2003]; TNFalpha and leptin stimulate the alpha-isoform of class II phosphoinositide 3-kinase [Ktori 2003]; TNF-alpha (2.8fold activation of class II isoform PI3K-C2beta by activation of the ERK pathway, blockade of activation by MEK-inhibitor PD98059) [Ktori 2003]; lysophosphatidic acid (activates PI3KC2beta in SKOV3 cells) [Falasca 2017]
Inhibitors (-) in Mus musculus: Wortmannin [Misawa 1998]; adipokines (block insulin signalling via PI3K isozymes) [Shepherd 2005]; Caffeine (might inhibit the enzyme) [Shepherd 2005]; cytokines (block insulin signalling via PI3K isozymes) [Shepherd 2005]; enzyme is regulated by several feedback inhibition possibilities in the insulin signalling pathway, overview [Shepherd 2005]; naringenin (might inhibit the enzyme) [Shepherd 2005]; Wortmannin (class I isozyme inhibitor, isozyme PI3K-C2alpha is resistant to inhibition) [Shepherd 2005]; (2S)-N1-[4-methyl-5-[3-(trifluoromethyl)phenyl]-1,3-thiazol-2-yl]pyrrolidine-1,2-dicarboxamide [Falasca 2017]; (5Z)-5-[[5-(4-fluoro-2-hydroxyphenyl)furan-2-yl]methylidene]-1,3-thiazolidine-2,4-dione [Falasca 2017]; 2-([(1R)-1-[7-methyl-2-(morpholin-4-yl)-4-oxo-4H-pyrido[1,2-a]pyrimidin-9-yl]ethyl]amino)benzoic acid [Falasca 2017]; 2-amino-N-[(1S)-1-[8-[(1-methyl-1H-pyrazol-4-yl)ethynyl]-1-oxo-2-phenyl-1,2-dihydroisoquinolin-3-yl]ethyl]pyrazolo[1,5-a]pyrimidine-3-carboxamide [Falasca 2017]; 2-methyl-1-[[2-methyl-3-(trifluoromethyl)phenyl]methyl]-6-(morpholin-4-yl)-1H-benzimidazole-4-carboxylic acid [Falasca 2017]; 3-amino-N-[3-(3,5-dimethoxyanilino)pyrazin-2-yl]benzene-1-sulfonamide [Falasca 2017]; 3-[4-(morpholin-4-yl)pyrido[3',2':4,5]furo[3,2-d]pyrimidin-2-yl]phenol [Falasca 2017]; 4-[(3-chloro-4-fluorophenyl)methyl]-6-[(Z)-(4-oxo-2-sulfanylidene-1,3-thiazolidin-5-ylidene)methyl]-2H-1,4-benzoxazin-3(4H)-one [Falasca 2017]; 5-[2,6-bis(morpholin-4-yl)pyrimidin-4-yl]-4-(trifluoromethyl)pyridin-2-amine [Falasca 2017]; 6-[5-(2,2-dimethylpropane-1-sulfonyl)pyridin-3-yl]-8-fluoro[1,2,4]triazolo[1,5-a]pyridin-2-amine [Falasca 2017]; 8-[(1R)-1-(3,5-difluoroanilino)ethyl]-N,N-dimethyl-2-(morpholin-4-yl)-4-oxo-4H-1-benzopyran-6-carboxamide [Falasca 2017]; ceramide (selective inhibition of PI3KC2beta) [Falasca 2017]; dactolisib [Falasca 2017]; duvelisib [Falasca 2017]; GDC-0941 [Falasca 2017]; LY294002 (low inhibition) [Falasca 2017]; no or poor inhibition by buparlisib, (8S)-2-[(3R)-3-methylmorpholin-4-yl]-9-(3-methyl-2-oxobutyl)-8-(trifluoromethyl)-6,7,8,9-tetrahydro-4H-pyrimido[1,2-a]pyrimidin-4-one, AZD3147, 5-[4-[(methanesulfonyl)methyl]-6-(morpholin-4-yl)pyrimidin-2-yl]-1H-indole, gedatolisib, 4'-(cyclopropylmethyl)-N2-(pyridin-4-yl)[4,5'-bipyrimidine]-2,2'-diamine, 1-([2-[(2-chloropyridin-4-yl)amino]-4'-(cyclopropylmethyl)[4,5'-bipyrimidin]-2'-yl]amino)-2-methylpropan-2-ol, SAR405, (2S)-2-amino-1-(4-[4-[2-(difluoromethyl)-1H-benzimidazol-1-yl]-6-(morpholin-4-yl)-1,3,5-triazin-2-yl]piperazin-1-yl)-3-phenylpropan-1-one, N-(3-[[3-(2-chloro-5-methoxyanilino)quinoxalin-2-yl]sulfamoyl]phenyl)-2-methylalaninamide, and N-[3-(3,5-dimethoxyanilino)quinoxalin-2-yl]-4-fluorobenzene-1-sulfonamide; no or poor inhibition by buparlisib, idelalisib, 3-[4-(morpholin-4-yl)pyrido[3',2':4,5]furo[3,2-d]pyrimidin-2-yl]phenol, (8S)-2-[(3R)-3-methylmorpholin-4-yl]-9-(3-methyl-2-oxobutyl)-8-(trifluoromethyl)-6,7,8,9-tetrahydro-4H-pyrimido[1,2-a]pyrimidin-4-one, AZD3147, 5-[4-[(methanesulfonyl)methyl]-6-(morpholin-4-yl)pyrimidin-2-yl]-1H-indole, gedatolisib, 4'-(cyclopropylmethyl)-N2-(pyridin-4-yl)[4,5'-bipyrimidine]-2,2'-diamine, 1-([2-[(2-chloropyridin-4-yl)amino]-4'-(cyclopropylmethyl)[4,5'-bipyrimidin]-2'-yl]amino)-2-methylpropan-2-ol, SAR405, (2S)-2-amino-1-(4-[4-[2-(difluoromethyl)-1H-benzimidazol-1-yl]-6-(morpholin-4-yl)-1,3,5-triazin-2-yl]piperazin-1-yl)-3-phenylpropan-1-one, N-[4-(morpholin-4-yl)-2-[3-[(naphthalene-2-sulfonyl)amino]phenyl]quinazolin-6-yl]acetamide, N-[2-[3-[(benzenesulfonyl)amino]phenyl]-4-(morpholin-4-yl)quinazolin-6-yl]acetamide, N-(3-[[3-(2-chloro-5-methoxyanilino)quinoxalin-2-yl]sulfamoyl]phenyl)-2-methylalaninamide, N-[3-(3,5-dimethoxyanilino)quinoxalin-2-yl]-4-fluorobenzene-1-sulfonamide, 3-amino-N-[3-(3,5-dimethoxyanilino)pyrazin-2-yl]benzene-1-sulfonamide, N-[3-(2-chloro-5-hydroxyanilino)pyrazin-2-yl]benzenesulfonamide; no or poor inhibition by GDC-0941, (2S)-N1-[4-methyl-5-[3-(trifluoromethyl)phenyl]-1,3-thiazol-2-yl]pyrrolidine-1,2-dicarboxamide, 2-([(1R)-1-[7-methyl-2-(morpholin-4-yl)-4-oxo-4H-pyrido[1,2-a]pyrimidin-9-yl]ethyl]amino)benzoic acid, idelalisib, N-(7,8-dimethoxy-2,3-dihydroimidazo[1,2-c]quinazolin-5-yl)pyridine-3-carboxamide, N-(5-[4-chloro-3-[(2-hydroxyethyl)sulfamoyl]phenyl]-4-methyl-1,3-thiazol-2-yl)acetamide, 4-[(3-chloro-4-fluorophenyl)methyl]-6-[(Z)-(4-oxo-2-sulfanylidene-1,3-thiazolidin-5-ylidene)methyl]-2H-1,4-benzoxazin-3(4H)-one, dactolisib, ZSTK474, AZD3147, 5-[4-[(methanesulfonyl)methyl]-6-(morpholin-4-yl)pyrimidin-2-yl]-1H-indole, gedatolisib, 4'-(cyclopropylmethyl)-N2-(pyridin-4-yl)[4,5'-bipyrimidine]-2,2'-diamine, 1-([2-[(2-chloropyridin-4-yl)amino]-4'-(cyclopropylmethyl)[4,5'-bipyrimidin]-2'-yl]amino)-2-methylpropan-2-ol, SAR405, (2S)-2-amino-1-(4-[4-[2-(difluoromethyl)-1H-benzimidazol-1-yl]-6-(morpholin-4-yl)-1,3,5-triazin-2-yl]piperazin-1-yl)-3-phenylpropan-1-one, N-[4-(morpholin-4-yl)-2-[3-[(naphthalene-2-sulfonyl)amino]phenyl]quinazolin-6-yl]acetamide, N-[2-[3-[(benzenesulfonyl)amino]phenyl]-4-(morpholin-4-yl)quinazolin-6-yl]acetamide, N-(3-[[3-(2-chloro-5-methoxyanilino)quinoxalin-2-yl]sulfamoyl]phenyl)-2-methylalaninamide, N-[3-(3,5-dimethoxyanilino)quinoxalin-2-yl]-4-fluorobenzene-1-sulfonamide, and N-[3-(2-chloro-5-hydroxyanilino)pyrazin-2-yl]benzenesulfonamide [Falasca 2017]
Inhibitors (-) in Mus musculus: N-(5-[4-chloro-3-[(2-hydroxyethyl)sulfamoyl]phenyl]-4-methyl-1,3-thiazol-2-yl)acetamide [Falasca 2017]; N-(7,8-dimethoxy-2,3-dihydroimidazo[1,2-c]quinazolin-5-yl)pyridine-3-carboxamide [Falasca 2017]; N-[2-[3-[(benzenesulfonyl)amino]phenyl]-4-(morpholin-4-yl)quinazolin-6-yl]acetamide [Falasca 2017]; N-[3-(2-chloro-5-hydroxyanilino)pyrazin-2-yl]benzenesulfonamide [Falasca 2017]; N-[4-(morpholin-4-yl)-2-[3-[(naphthalene-2-sulfonyl)amino]phenyl]quinazolin-6-yl]acetamide [Falasca 2017]; Wortmannin (low inhibition) [Falasca 2017]; ZSTK474 [Falasca 2017]; [6-(2-amino-1,3-benzoxazol-5-yl)imidazo[1,2-a]pyridin-3-yl](morpholin-4-yl)methanone [Falasca 2017]
Function in Mus musculus: malfunction (agonist-induced 3-phosphorylated phosphoinositide production and cellular activation are normal in PI3KC2alpha-deficient platelets. PI3KC2alpha deficiency exacerbates bleeding and impairs thrombosis. Phenotype of Pik3c2alpha-/- mice. PI3KC2alpha deficiency alters platelet and megakaryocyte internal membrane structures, overview. PI3KC2alpha deficiency causes unstable platelet thrombi and enhances shear-dependent platelet adhesion) [Mountford 2015]; physiological function (PI3KC2alpha is important for mouse platelet function in vivo and plays an important role in regulating endothelial cell barrier function and vasculogenesis. Role for PI3KC2alpha in regulating the internal membrane reserve structure of megakaryocytes (demarcation membrane system) and platelets (open canalicular system) that results in dysregulated platelet adhesion under haemodynamic shear stress. Important role for PI3KC2alpha in regulating shear-dependent platelet adhesion via regulation of membrane structure, rather than acute signalling) [Mountford 2015]; malfunction (different deficiency types of PI3KC2alpha can cause different phenotypes, including stunted growth, decreased survival, renal abnormalities, embryonic lethality, decreased retinal angiogenesis, impaired revascularization following ischemic injury, and impaired platelet function during thrombosis. Mouse models of PI3KC2alpha deficiency. While homozygosity for kinase-dead PI3KC2alpha is embryonic lethal, heterozygous PI3KC2alpha KI mice are viable and fertile, with no significant histopathological findings. Male heterozygous mice show early onset leptin resistance, with a defect in leptin signaling in the hypothalamus, correlating with a mild, age-dependent obesity, insulin resistance, and glucose intolerance) [Falasca 2017]; malfunction (global deficiency of PI3KC2gamma causes a phenotype of hyperlipidemia, adiposity, and insulin resistance) [Falasca 2017]; malfunction (heterozygous kinase-dead inactivating mutation of PI3KC2gamma causes a phenotype of decreased circulating insulin levels, increased glucose tolerance, and protection against steatosis. Inhibition of PI3KC2beta significantly reduced ovarian cancer metastasis in mice) [Falasca 2017]; physiological function (importance of PI3KC2beta in ovarian cancer cell migration) [Falasca 2017]
Localisation in Mus musculus: membrane [Mountford 2015]; plasma membrane [Falasca 2017]
Source tissue in Mus musculus: 3T3-L1 cell (adipocyte) [Virbasius 1996]; liver (exclusively expressed in liver) [Misawa 1998]; lymphoid cell [Misawa 1998]; J774.2 cell [Ktori 2003]; J774.2 cell (macrophage) [Ktori 2003]; macrophage (cell culture) [Ktori 2003]; macrophage (cell culture, cell line J774.2) [Ktori 2003]; blood platelet [Mountford 2015]; megakaryocyte [Mountford 2015]; isozyme PI3KC2alpha is widely expressed in mammalian cells [Mountford 2015]
Post-translational modification in Mus musculus: phosphoprotein (the phosphorylated enzyme is inactive) [Shepherd 2005]
Variants in Mus musculus: disruption of gene Pik3c2alpha. Insertion of a gene trap vector encoding a splice acceptor beta-galactosidase (trap) and a polyA stop site into the Pik3c2alpha locus occur either between exons 19 and 20 (Pik3c2alphagt1) or exons 23 and 24 (Pik3c2alphagt2), and is predicted to yield a truncated fusion protein of the first 837 or 1029 amino acids of PI3KC2alpha-linked to beta-galactosidase, respectively. shRNA expression using the cytomegalovirus (CMV) promoter [Mountford 2015]; different types of deficiency of PI3KC2beta are induced in mouse, i.e. global deficiency, and heterozygous kinase-dead inactivating mutation, phenotypes, overview [Falasca 2017]; global deficiency of PI3KC2gamma is induced in mouse, phenotype, overview [Falasca 2017]; several types of deficiency of PI3KC2alpha are induced in mouse, i.e. hypomorph (global but variable), global deficiency, endothelial-cell-specific deficiency, induced endothelial-cell-specific deficiency, induced global deficiency, heterozygous kinase-dead inactivating mutation, phenotypes, overview [Falasca 2017]
Subunits in Mus musculus: x * 170000, calculation from nucleotide sequence [Virbasius 1996]; x * 110000, catalytic subunit, + x * 85000, catalytically inactive adaptor subunit [Shepherd 2005]; domain structure of the adaptor subunit containing a SH3 domain and 2 SH2 domains, three different isozymes of the catalytically subunits P110alpha, P110beta, and P110gamma determine the 3 isozymes alpha, beta, gamma of the enzyme, all P110 subunits can interact with the p85 adaptor subunit [Shepherd 2005]; class II PI3 kinase architecture, overview [Falasca 2017]
Molecular weight in Mus musculus: 170000 Da (x * 170000, calculation from nucleotide sequence) [Virbasius 1996]; 85000 Da (x * 110000, catalytic subunit, + x * 85000, catalytically inactive adaptor subunit) [Shepherd 2005]; 110000 Da (x * 110000, catalytic subunit, + x * 85000, catalytically inactive adaptor subunit) [Shepherd 2005]
Cloning in Mus musculus: expression in COS-7 cells [Molz 1996]; cloned into the baculovirus expression vector pAcG3x and expressed in Sf9 cells [Virbasius 1996]; gene Pik3c2alpha, expression analysis [Mountford 2015]
Natural substrates and products in Rattus norvegicus: ATP + 1-phosphatidyl-1D-myo-inositol 4-phosphate -> ADP + 1-phosphatidyl-1D-myo-inositol 3,4-bisphosphate [Crljen 2002, Yang 2016]
Substrates and products in Rattus norvegicus: ATP + 1-phosphatidyl-1D-myo-inositol-4-phosphate -> ADP + 1-phosphatidyl-1D-myo-inositol 3,4-bisphosphate [Ono 1998]; ATP + phosphatidylinositol -> ADP + phosphatidylinositol 3-phosphate [Ono 1998]; no activity with phosphatidylinositol 4,5-diphosphate [Ono 1998]; ATP + 1-phosphatidyl-1D-myo-inositol -> ADP + 1-phosphatidyl-1D-myo-inositol 3-phosphate (preferred substrate of enzyme form PI3K-C2beta) [Crljen 2002]; ATP + 1-phosphatidyl-1D-myo-inositol-4-phosphate -> ADP + 1-phosphatidyl-1D-myo-inositol 3,4-diphosphate (strong preference for phosphatidylinositol over 1-phosphatidyl-1D-myo-inositol-4-phosphate) [Sindic 2006]; ATP + phosphatidylinositol -> ? (strong preference for phosphatidylinositol over 1-phosphatidyl-1D-myo-inositol-4-phosphate) [Sindic 2006]
Cofactors in Rattus norvegicus: ATP [Yang 2016]
Metals and ions in Rattus norvegicus: Ca2+ [Crljen 2002]; Mg2+ [Crljen 2002]; Mg2+ (required) [Yang 2016]
Activators (+) in Rattus norvegicus: A23187 (Ca2+-ionophore, activates enzyme form PI3K-C2beta, mimicks hepatocyte growth factor HGF) [Crljen 2002]; hepatocyte growth factor HGF (in renal brush-border and basal lateral plasma membranes, in the latter case mediated by calpain) [Crljen 2002]
Inhibitors (-) in Rattus norvegicus: Mn2+ (3.5 mM, instead of Mg2+, almost complete inhibition) [Ono 1998]; Nonidet P-40 (0.5%, almost complete inhibition) [Ono 1998]; Triton X-100 (0.5%, almost complete inhibition) [Ono 1998]; Wortmannin (IC50: 12 nM) [Ono 1998]; 1,2-bis-(2-aminophenoxy)ethane-N,N,N',N'-tetraacetic acid (i.e. BAPTA-AM, a cell-penetrating Ca2+-chelator) [Crljen 2002]; calpeptin (inhibits proteolytic activation of enzyme form PI3K C2beta in brush border plasma membranes) [Crljen 2002]; Wortmannin (phosphoinositide 3-kinase C2beta) [Crljen 2002]; Wortmannin (a pan-PI3K inhibitor) [Nigorikawa 2014]; Isoflurane (ISO, inhibits KCl-stimulated PI3K-C2alpha membrane translocation) [Yang 2016]; LY294002 (a PI3K inhibitor, inhibits KCl-elicited rapid and sustained contraction of rat aortic smooth muscle) [Yang 2016]; sevoflurane (SEVO, inhibits KCl-stimulated PI3K-C2alpha membrane translocation) [Yang 2016]
IC50 in Rattus norvegicus: 0.000012 mM for Wortmannin (IC50: 12 nM) [Ono 1998]; 0.00042 mM for Wortmannin (isozyme PI3K-C2alpha, pH and temperature not specified in the publication) [Nigorikawa 2014]
Function in Rattus norvegicus: malfunction (PI3K-C2alpha knockdown decreases the FceRI-triggered release of a lysosomal enzyme, namely beta-hexosaminidase, protein levels of PI3K-C2beta are not significantly affected by the shRNAs. siRNA against PI3K-C2beta impairs the FceRI-induced increase in intracellular Ca2+ and degranulation. Release of NPY-mRFP, a reporter of the regulated exocytosis of mast cells is increased by PI3K-C2alpha overexpression and is impaired in the PI3K-C2alpha-deficient cells) [Nigorikawa 2014]; metabolism (involvement of PI3K-C2alpha in the antigen-induced degranulation pathway) [Nigorikawa 2014]; physiological function (PI3K-C2beta regulates the FceRI-stimulated activation of the KCa3.1 channel and the FceRI-induced Ca2+ influx and degranulation in BMMCs. PI3K-C2alpha regulates the FceRI-triggered degranulation by a mechanism different from that induced by PI3K-C2beta. PI3KC2alpha and PI3K-C2beta share different roles in the FceRI-regulated degranulation pathway) [Nigorikawa 2014]; malfunction (effects of LY294002, sevoflurane (SEVO) and isoflurane (ISO) on KCl-elicited PI3KC2alpha mediated vasoconstriction in rat aortic smooth muscle, overview. PI3K inhibitor LY294002 inhibits PI3K-C2alpha membrane translocation in response to KCl. SEVO and ISO inhibit KCl-stimulated MLC phosphorylation, PI3K-C2alpha and Rock-II, but not PI3K p85, membrane translocation in a concentration-dependent manner in rat aorta) [Yang 2016]; physiological function (class II phosphoinositide 3-kinase alpha-isoform (PI3K-C2alpha) is involved in regulating KCl-induced vascular smooth muscle contraction. PI3K-C2alpha mediates part of sevoflurane (SEVO)- and isoflurane (ISO)-mediated vasodilation in rat aorta) [Yang 2016]
Localisation in Rattus norvegicus: juxtanuclear Golgi region (at high levels) [Ono 1998]; nuclear membrane (at low level) [Ono 1998]; plasma membrane (at low level) [Ono 1998]; clathrin-coated vesicle (PI3KC2alpha) [Prior 1999, Domin 2000]; Golgi trans-face [Domin 2000]; plasma membrane (renal brush-border and basal lateral, enzyme form phosphoinositide 3-kinase C2beta occurs only in renal brush-border plasma membrane) [Crljen 2002]; nucleus [Sindic 2006]; vesicle (existence of PI3K-C2alpha and 1-phosphatidyl-1D-myo-inositol 3,4-bisphosphate on CD63-positive large vesicles in FceRI-stimulated RBL-2H3 cells) [Nigorikawa 2014]; membrane translocation of PI3K-C2alpha in response to KCl [Yang 2016]
Source tissue in Rattus norvegicus: liver (PI3K-IIgamma mRNA expression is confined to the liver throughout the development with much higher expression in adult liver than in fetal liver. Expression increases during liver regeneration after partial hepatectomy. PI3K-gamma may function mainly in highly differentiated hepatic cells) [Ono 1998]; brain [Prior 1999, Domin 2000]; kidney [Crljen 2002]; renal cortex [Crljen 2002]; liver (in the nuclear matrix harvested 20 h after partial hepatectomy, an increase in immunoprecipitable PI3K-C2beta activity is observed) [Sindic 2006]; RBL-2H3 cell [Nigorikawa 2014]; aortic smooth muscle [Yang 2016]
Post-translational modification in Rattus norvegicus: proteolytic modification (activation of enzyme form PI3K C2beta occurs probably via proteolysis in the brush broder plasma membrane) [Crljen 2002]
Variants in Rattus norvegicus: yes (knockout of PI3K-C2alpha and PI3K-C2beta by shRNA expression) [Nigorikawa 2014]
Subunits in Rattus norvegicus: x * 170972, calculation from nucleotide sequence [Ono 1998]; x * 180000, enzyme form PI3K C2beta, SDS-PAGE [Crljen 2002]; class II PI3K enzymes are distinguished from other PI3K isoenzymes by the presence of two tandem domains at their C-termini, the first one is termed a Phox homology domain, which is revealed as a novel phosphoinositide-binding domain, whereas the second is the C2 domain, which is a phospholipid-binding domain that can confer Ca2+ sensitivity [Crljen 2002]
Molecular weight in Rattus norvegicus: 170972 Da (x * 170972, calculation from nucleotide sequence) [Ono 1998]; 180000 Da (x * 180000, enzyme form PI3K C2beta, SDS-PAGE) [Crljen 2002]
Cloning in Rattus norvegicus: expression in COS-7 cells [Ono 1998]; real-time PCR analysis of PI3K-C2alpha and PI3K-C2beta in cells transfected with the control or shRNA expression vector NPY-mRFP and EGFP-PI3K-C2alpha are transfected into RBL-2H3 cells [Nigorikawa 2014]
Purification in Rattus norvegicus: partially by subcellular fractionation of renal cortex, plasma membrane preparation [Crljen 2002]

Enzyme: EC 2.7.1.154: phosphatidylinositol-4-phosphate 3-kinase.
Names used in Homo sapiens: phosphoinositide 3-kinase [El Sheikh 2003, Arcaro 2002]; PI3K [El Sheikh 2003]; class-I PI 3-kinase [Shepherd 2005]; class-II PI 3-kinase [Shepherd 2005]; PI3K-C2alpha [Shepherd 2005, Kang 2005, Aki 2015, Aung 2019]; class II phosphoinositide 3-kinase [Kang 2005, Falasca 2017]; class II PI3K [Kang 2005, Falasca 2017, Aung 2019]; PI3K_C2alpha [Falasca 2007]; PI3KC2alpha [Traer 2006, Falasca 2017]; PI3KC2beta [Traer 2006, Katso 2006, Russo 2015, Falasca 2017]; PI3KC2gamma [Traer 2006, Falasca 2017]; phosphoinositide 3-kinase C2beta [Katso 2006]; phosphatidylinositol 3-kinase class 2 beta [Russo 2015]; class II PI3K-C2alpha [Aki 2015]; phosphatidylinositol 3-kinase class II alpha [Aki 2015]; class II phosphoinositide 3-kinase C2beta [Chikh 2016, Mavrommati 2016]; PI3K-C2beta [Chikh 2016, Mavrommati 2016, Aung 2019]; PIK3C2G [Falasca 2017]; class II phosphoinositide 3-kinases PI3K-C2alpha [Aung 2019]
Protein in Mus musculus: Pik3c2a (Q61194) [Molz 1996]; studied in [Virbasius 1996, Falasca 2007]; Pik3c2g (O70167) (PI3-C2gamma) [Misawa 1998]; PI3KC2alpha; class II isoform PI3K-C2beta [Ktori 2003]; Pik3c2a (Q61194) (isozyme PI3K-C2alpha) [Shepherd 2005]; Pik3c2a (Q61194) (gene Pik3c2alpha) [Mountford 2015]; Pik3c2b (E9QAN8), Pik3c2g (O70167), Pik3c2a (Q61194) [Falasca 2017]
Names used in Mus musculus: phosphoinositide 3-kinase [Ktori 2003]; PI 3-kinase [Ktori 2003]; PI3K [Ktori 2003]; class-I PI 3-kinase [Shepherd 2005]; class-II PI 3-kinase [Shepherd 2005]; PI3K-C2alpha [Shepherd 2005]; class II PI3K [Mountford 2015, Falasca 2017]; phosphoinositide 3-kinases [Mountford 2015]; PI3KC2alpha [Mountford 2015, Falasca 2017]; class II phosphoinositide 3-kinase [Falasca 2017]; PI3KC2beta [Falasca 2017]; PI3KC2gamma [Falasca 2017]
Protein in Rattus norvegicus: Pik3c2g (O70173) (PI3-C2gamma) [Ono 1998]; PI3KC2alpha [Prior 1999]; studied in [Domin 2000, Sindic 2006, Falasca 2007, Nigorikawa 2014]; class II enzyme [Crljen 2002]; Pik3c2a (D3ZTF6) [Yang 2016]
Names used in Rattus norvegicus: phosphoinositide 3-kinase [Crljen 2002]; phosphoinositide 3-kinase C2beta [Crljen 2002]; PI3K [Crljen 2002]; phosphoinositide 3-kinase C2 beta [Sindic 2006]; PI3K-C2beta [Sindic 2006, Nigorikawa 2014]; PI3K_C2gamma [Falasca 2007]; class II phosphoinositide 3-kinase alpha [Nigorikawa 2014]; PI3K-C2alpha [Nigorikawa 2014, Yang 2016]; class II phosphoinositide 3 kinase alpha subunit [Yang 2016]; class II phosphoinositide 3-kinase alpha-isoform [Yang 2016]

References:
[Arcaro 1998] Arcaro, A.; Volinia, S.; Zvelebil, M.J.; Stein, R.; Watton, S.J.; Layton, M.J.; Gout, I.; Ahmadi, K.; Downward, J.; Waterfield, M.D. Human phosphoinositide 3-kinase C2b, the role of calcium and the C2 domain in enzyme activity (1998), J. Biol. Chem., 273, 33082-33090.
[Domin 1997] Domin, J.; Pages, F.; Volinia, S.; Rittenhouse, S.E.; Zvelebil, M.J.; Stein, R.C.; Waterfield, M.D. Cloning of a human phosphoinositide 3-kinase with a C2 domain that displays reduced sensitivity to the inhibitor wortmannin (1997), Biochem. J., 326, 139-147.
[Molz 1996] Molz, L.; Chen, Y.W.; Hirano, M.; Williams, L.T. CpK is a novel class of Drosophila PtdIns 3-kinase containing a C2 domain (1996), J. Biol. Chem., 271, 13892-13899.
[Virbasius 1996] Virbasius, J.V.; Guilherme, A.; Czech, M.P. Mouse p170 is a novel phosphatidylinositol 3-kinase containing a C2 domain (1996), J. Biol. Chem., 271, 13304-13307.
[Misawa 1998] Misawa, H.; Ohtsubo, M.; Copeland, N.G.; Gilbert, D.J.; Jenkins, N.A.; Yoshimura, A. Cloning and characterization of a novel class II phosphoinositide 3-kinase containing C2 domain (1998), Biochem. Biophys. Res. Commun., 244, 531-539.
[Ono 1998] Ono, F.; Nakagawa, T.; Saito, S.; Owada, Y.; Sakagami, H.; Goto, K.; Suzuki, M.; Matsuno, S.; Kondo, H. A novel class II phosphoinositide 3-kinase predominantly expressed in the liver and its enhanced expression during liver regeneration (1998), J. Biol. Chem., 273, 7731-7736.
[Ktori 2003] Ktori, C.; Shepherd, P.R.; O'Rourke, L. TNF-alpha and leptin activate the alpha-isoform of class II phosphoinositide 3-kinase (2003), Biochem. Biophys. Res. Commun., 306, 139-143.
[Prior 1999] Prior, I.A.; Clague, M.J. Localization of a class II phosphatidylinositol 3-kinase, PI3KC2a, to clathrin-coated vesicles (1999), Mol. Cell. Biol., 1, 162-166.
[Gaidarov 2001] Gaidarov, I.; Smith, M.E.K.; Domin, J.; Keen, J.H. The class II phosphoinositide 3-kinase C2alpha is activated by clathrin and regulates clathrin-mediated membrane trafficking (2001), Mol. Cell, 7, 443-449.
[Domin 2000] Domin, J.; Gaidarov, I.; Smith, M.E.K.; Keen, J.H.; Waterfield, M.D. The class II phosphoinositide 3-kinase PI3K-C2alpha is concentrated in the trans-Golgi network and present in clathrin-coated vesicles (2000), J. Biol. Chem., 275, 11943-11950.
[El Sheikh 2003] El Sheikh, S.S.; Domin, J.; Tomtitchong, P.; Abel, P.; Stamp, G.; Lalani, E.N. Topographical expression of class IA and class II phosphoinositide 3-kinase enzymes in normal human tissues is consistent with a role in differentiation (2003), BMC Clin. Pathol., 3, 4.
[Shepherd 2005] Shepherd, P.R. Mechanisms regulating phosphoinositide 3-kinase signalling in insulin-sensitive tissues (2005), Acta Physiol. Scand., 183, 3-12.
[Kang 2005] Kang, S.; Song, J.; Kang, J.; Kang, H.; Lee, D.; Lee, Y.; Park, D. Suppression of the alpha-isoform of class II phosphoinositide 3-kinase gene expression leads to apoptotic cell death (2005), Biochem. Biophys. Res. Commun., 329, 6-10.
[Crljen 2002] Crljen, V.; Volinia, S.; Banfic, H. Hepatocyte growth factor activates phosphoinositide 3-kinase C2beta in renal brush-border plasma membranes (2002), Biochem. J., 365, 791-799.
[Arcaro 2002] Arcaro, A.; Khanzada, U.K.; Vanhaesebroeck, B.; Tetley, T.D.; Waterfield, M.D.; Seckl, M.J. Two distinct phosphoinositide 3-kinases mediate polypeptide growth factor-stimulated PKB activation (2002), EMBO J., 21, 5097-5108.
[Sindic 2006] Sindic, A.; Crljen, V.; Matkovic, K.; Lukinovic-Skudar, V.; Visnjic, D.; Banfic, H. Activation of phosphoinositide 3-kinase C2 beta in the nuclear matrix during compensatory liver growth (2006), Adv. Enzyme Regul., 46, 280-287.
[Falasca 2007] Falasca, M.; Maffucci, T. Role of class II phosphoinositide 3-kinase in cell signalling (2007), Biochem. Soc. Trans., 35, 211-214.
[Traer 2006] Traer, C.J.; Foster, F.M.; Abraham, S.M.; Fry, M.J. Are class II posphoinositide 3-kinases potential targets for anticancer therapies? (2006), Bull. Cancer, 93, E53-E58.
[Katso 2006] Katso, R.M.; Pardo, O.E.; Palamidessi, A.; Franz, C.M.; Marinov, M.; De Laurentiis, A.; Downward, J.; Scita, G.; Ridley, A.J.; Waterfield, M.D.; Arcaro, A. Phosphoinositide 3-kinase C2beta regulates cytoskeletal organization and cell migration via Rac-dependent mechanisms (2006), Mol. Biol. Cell, 17, 3729-3744.
[Russo 2015] Russo, A.; Okur, M.N.; Bosland, M.; OBryan, J.P. Phosphatidylinositol 3-kinase, class 2 beta (PI3KC2beta) isoform contributes to neuroblastoma tumorigenesis (2015), Cancer Lett., 359, 262-268.
[Aki 2015] Aki, S.; Yoshioka, K.; Okamoto, Y.; Takuwa, N.; Takuwa, Y. Phosphatidylinositol 3-kinase class II alpha-isoform PI3K-C2alpha is required for transforming growth factor beta-induced Smad signaling in endothelial cells (2015), J. Biol. Chem., 290, 6086-6105.
[Mountford 2015] Mountford, J.K.; Petitjean, C.; Putra, H.W.; McCafferty, J.A.; Setiabakti, N.M.; Lee, H.; T?nnesen, L.L.; McFadyen, J.D.; Schoenwaelder, S.M.; Eckly, A.; Gachet, C.; Ellis, S.; Voss, A.K.; Dickins, R.A.; Hamilton, J.R.; Jackson, S.P. The class II PI 3-kinase, PI3KC2alpha, links platelet internal membrane structure to shear-dependent adhesive function (2015), Nat. Commun., 6, 6535.
[Chikh 2016] Chikh, A.; Ferro, R.; Abbott, J.J.; Pineiro, R.; Buus, R.; Iezzi, M.; Ricci, F.; Bergamaschi, D.; Ostano, P.; Chiorino, G.; Lattanzio, R.; Broggini, M.; Piantelli, M.; Maffucci, T.; Falasca, M. Class II phosphoinositide 3-kinase C2alpha regulates a novel signaling pathway involved in breast cancer progression (2016), Oncotarget, 7, 18325-18345.
[Nigorikawa 2014] Nigorikawa, K.; Hazeki, K.; Guo, Y.; Hazeki, O. Involvement of class II phosphoinositide 3-kinase ?-isoform in antigen-induced degranulation in RBL-2H3 cells. (2014), PLoS ONE, 9, e111698.
[Mavrommati 2016] Mavrommati, I.; Cisse, O.; Falasca, M.; Maffucci, T. Novel roles for class II phosphoinositide 3-kinase C2beta in signalling pathways involved in prostate cancer cell invasion (2016), Sci. Rep., 6, 23277.
[Yang 2016] Yang, S.; Wu, Q.; Huang, S.; Wang, Z.; Qi, F. Sevoflurane and isoflurane inhibit KCl-induced Class II phosphoinositide 3-kinase alpha subunit mediated vasoconstriction in rat aorta (2016), BMC Anesthesiol., 16, 63 .
[Falasca 2017] Falasca, M.; Hamilton, J.R.; Selvadurai, M.; Sundaram, K.; Adamska, A.; Thompson, P.E. Class II phosphoinositide 3-kinases as novel drug targets (2017), J. Med. Chem., 60, 47-65 .
[Aung 2019] Aung, K.T.; Yoshioka, K.; Aki, S.; Ishimaru, K.; Takuwa, N.; Takuwa, Y. The class II phosphoinositide 3-kinases PI3K-C2alpha and PI3K-C2beta differentially regulate clathrin-dependent pinocytosis in human vascular endothelial cells (2019), J. Physiol. Sci., 69, 263-280 .